Assembly of the SARS-CoV-1 Replication-Transcription Complex (RTC)

Organism: Homo sapiens
Source: Reactome R-HSA-9683439

Part of: Translation of Replicase and Assembly of the Replication Transcription Complex

In a sequence of ten reactions, mature non-structural proteins (nsp) generated by cleavage of the SARS-CoV-1 pp1a / pp1ab polyproteins are assembled to form a replication – transcription complex (Fung & Liu 2019; Kirchdoerfer & Ward 2019).
Evidence (PubMed): 31226023, 31138817

Steps, following the curated links (steps without a link are placed after those that make their inputs):

Step 1: nsp7 binds nsp8
Human SARS coronavirus nonstructural proteins nsp7 and nsp8 form a heterodimer (Kirchdoerfer and Ward 2019). The nsp7:nsp8 complex may function as a hexadecamer, composed of 8 subunits of nsp7 and 8 subunits of nsp8 (Zhai et al. 2005).
Equation: Non-structural protein 8 + Non-structural protein 7 → nsp7:nsp8
Takes place in: cytosol
Where:
  Non-structural protein 8 = any of nsp8 (1a), nsp8 (rep)
  Non-structural protein 7 = any of nsp7 (1a), nsp7 (rep)
  nsp7:nsp8 = complex of Non-structural protein 8, Non-structural protein 7
Evidence (PubMed): 16228002, 31138817
Next: step 2

Step 2: nsp12 binds nsp7 and nsp8
The nsp7:nsp8 heterodimer binds to the RNA-directed RNA polymerase (nsp12) of the human SARS coronavirus on the polymerase thumb domain facing the NTP entry channel. Binding in this position sandwiches the RNA polymerase index finger loop between nsp7:nsp8 and the polymerase thumbdomain. The nsp7:nsp8 heterodimer may facilitate the interaction of the viral RNA polymerase with additional components of the RNA synthesis machinery. The second subunit of nsp8 interacts with the viral RNA polymerase interface domain proximal to the finger domain and the RNA template-binding channel, and is not bound to nsp7 (Kirchdoerfer and Ward 2019). This is consistent with the stoichiometry of the complex between feline coronavirus proteins nsp7, nsp8 and nsp12 (Xiao et al. 2012).
Equation: nsp7:nsp8 + nsp12 (rep) + Non-structural protein 8 → Minimal RTC
Takes place in: cytosol
Where:
  Minimal RTC = complex of nsp7:nsp8, nsp12 (rep), Non-structural protein 8
Evidence (PubMed): 22318142, 31138817
Next: step 6

Step 3: nsp15 forms a hexamer
nsp15 forms a hexamer. Hexamer formation is necessary for the endonuclease activity of nsp15. nsp15 preferentially cleaves 3' of uridines, generating 2'-3' cyclic phosphates after cleavage. nsp15 requires Mn2+ ions for catalytic activity. C-terminal domain contains the active site, which faces away from the center of the hexamer and contains the extreme C-terminal residues. The middle and the N-terminal domains form extensive contacts with the other subunits of the hexamer. While the hexamer is likely formed by two asymmetric trimers, a trimer is not a stable intermediate. The catalytic pocket of nsp15 resembles the catalytic pocket of RNase A and their mechanism of endoribonuclease action is likely the same. Functional nsp15 is needed for production of viable virions. nsp15 is a genetic marker of the order Nidovirales, which includes the family Coronaviridae, as it is not present in other RNA viruses (Guarino et al. 2005, Ricagno et al. 2006, Bhardwaj et al. 2006, Joseph et al. 2007, Bhardwaj et al. 2008, Bhardwaj et al. 2012).
Equation: 6 pp1ab-nsp15 (rep)(6430-6775) → nsp15 hexamer
Takes place in: cytosol
Where:
  nsp15 hexamer = complex of 6 pp1ab-nsp15 (rep)(6430-6775)
Evidence (PubMed): 16216269, 18045871, 16828802, 16882730, 17409150, 22301153
Next: step 4
Leads on, in another pathway, to: nsp15 binds RB1 (in Replication of the SARS-CoV-1 genome)

Step 4: nsp15 binds nsp8
Nonstructural protein 15 (nsp15) of the SARS coronavirus (SARS-CoV-1) binds to the replication-transcription complex (RTC) through interaction with nsp8 (Imbert et al. 2008). This interaction appears to be conserved in other coronaviruses, such as mouse hepatitis virus (MHV) (Athmer et al. 2017). nsp15 is an endonuclease characteristic for the order Nidovirales that includes the family Coronaviridae. nsp15 preferentially cleaves 3' of uridines, generating 2'-3' cyclic phosphates after cleavage. nsp15 requires Mn2+ ions for catalytic activity. Functional nsp15 is needed for production of viable virions and for viral transcription (Guarino et al. 2005, Ricagno et al. 2006, Bhardwaj et al. 2006, Joseph et al. 2007, Bhardwaj et al. 2008, Bhardwaj et al. 2012). The biological role of nsp15 has not been elucidated. It may degrade host mRNAs to shut down host translation, but so far no human or viral RNA targets have been identified.
Equation: nsp7:nsp8:nsp12:nsp14:nsp10:nsp13 + nsp15 hexamer → nsp7:nsp8:nsp12:nsp14:nsp10:nsp13:nsp15
Takes place in: cytosol
Where:
  nsp7:nsp8:nsp12:nsp14:nsp10:nsp13 = complex of nsp7:nsp8:nsp12:nsp14:nsp10, Helicase (rep)(5302-5902)
  nsp7:nsp8:nsp12:nsp14:nsp10 = complex of Minimal RTC, nsp10:nsp14
  nsp10:nsp14 = complex of pp1ab-nsp14 (rep)(5903-6429), nsp10
  nsp10 = any of nsp10 (1a), nsp10 (rep)
  nsp7:nsp8:nsp12:nsp14:nsp10:nsp13:nsp15 = complex of nsp7:nsp8:nsp12:nsp14:nsp10:nsp13, nsp15 hexamer
Evidence (PubMed): 16216269, 18045871, 16828802, 18255185, 28143984, 16882730, 17409150, 22301153
Next: step 9
Leads on, in another pathway, to: nsp15 cleaves viral poly(U)-RNA (in SARS-CoV-1 activates/modulates innate immune responses)

Step 5: nsp14 binds nsp10
nsp10 forms a stable complex with nsp14 (Bouvet et al. 2012) and serves as a co-factor for nsp14, stimulating its 3'->5' exonuclease activity (Bouvet et al. 2012, Subissi et al. 2014, Bouvet et al. 2014).
Equation: pp1ab-nsp14 (rep)(5903-6429) + nsp10 → nsp10:nsp14
Takes place in: cytosol
Evidence (PubMed): 25074927, 25197083, 22635272
Next: step 6

Step 6: nsp14 binds nsp12
Non-structural protein 14 (nsp14) of the human SARS coronavirus is a bifunctional enzyme bearing 3'-5 exoribonuclease activity involved in replication fidelity and RNA cap N7-guanine methyltransferase activity involved in 5'-RNA capping. nsp14 binds to the minimal replication and transcription complex (RTC), composed of nsp7, nsp8, and nsp12, by directly binding to nsp12 (the main RNA-dependent RNA polymerase). Binding of nsp14 does not affect the processivity of the RTC (Minskaia et al. 2006, Subissi et al. 2014).
Equation: Minimal RTC + nsp10:nsp14 → nsp7:nsp8:nsp12:nsp14:nsp10
Takes place in: cytosol
Evidence (PubMed): 16549795, 25197083
Next: step 7

Step 7: nsp13 binds nsp12
nsp13, which functions as the viral helicase, is as a part of the human SARS coronavirus 1 (SARS-CoV-1) replication-transcription complex (RTC), where it is directly bound to nsp12, the viral RNA-dependent RNA polymerase. nsp12 increases the helicase activity of nsp13 (von Brunn et al. 2007, Adedeji et al. 2012, Jia et al. 2019).
Equation: nsp7:nsp8:nsp12:nsp14:nsp10 + Helicase (rep)(5302-5902) → nsp7:nsp8:nsp12:nsp14:nsp10:nsp13
Takes place in: cytosol
Evidence (PubMed): 17520018, 22615777, 31131400

Step 8: Nsp3:nsp4 binds to nsp6
The SARS-CoV nsp3 was shown to bind ORF7a and Nsp6 by using proteomics analysis (Neuman et al, 2008)
Equation: nsp3:nsp4 + nsp6 → nsp3:nsp4:nsp6
Takes place in: double membrane vesicle viral factory outer membrane
Where:
  nsp3:nsp4 = complex of nsp3, nsp4
  nsp3 = any of PL-PRO (1a) {N-glycosylated residue}, PL-PRO (rep) {N-glycosylated residue}
  nsp4 = any of pp1a-nsp4, pp1ab-nsp4 (rep)(2741-3240) {N-glycosylated residue at 2871}
  pp1a-nsp4: with N-glycosylated residue at 2871
  nsp6 = any of nsp6 (1a), nsp6 (rep)
  nsp3:nsp4:nsp6 = complex of nsp3:nsp4, nsp6
Evidence (PubMed): 18367524
Follows, from another pathway: Nsp3, nsp4, and nsp6 produce replicative organelles (in Translation of Replicase and Assembly of the Replication Transcription Complex)
Next: step 9

Step 9: nsp3 binds to nsp7-8 and nsp12-16
On the final assembly, proteomics data suggest that the NAB−βSM−TM1 domains of nsp3 can interact with nsp7 − 8, as well as nsps 12–16, and the domain Y1 plus CoV-Y interacts with nsp9 and nsp12 (Imbert et al., 2008). Also a PL2pro−NAB−βSM−TM1 construct of Nsp3 can bind Nsp4 and Nsp12, while the region from TM1 to the end of Nsp3 only binds Nsp8 (Pan et al., 2008).
Equation: nsp16:nsp10 [cytosol] + nsp3:nsp4:nsp6 [double membrane vesicle viral factory outer membrane] + nsp7:nsp8:nsp12:nsp14:nsp10:nsp13:nsp15 [cytosol] → RTC [double membrane vesicle viral factory outer membrane]
Where:
  nsp16:nsp10 = complex of nsp10, pp1ab-nsp16 (rep)(6776-7073)
  RTC = complex of nsp16:nsp10, nsp3:nsp4:nsp6, nsp7:nsp8:nsp12:nsp14:nsp10:nsp13:nsp15
Evidence (PubMed): 18255185, 18827877

Step 10: nsp16 binds nsp10
The non-structural protein 16 (nsp16) of the human SARS coronavirus is an AdoMet-dependent (nucleoside-2'O)-methyltransferase involved in capping of viral RNAs. nsp16 binds to nsp10, which serves as a cofactor for nsp16 (Bouvet et al. 2010, Lugari et al. 2010). Nsp16 alone is unstable and exhibits 2'-O-methyltransferase activity only in complex with nsp10 (Debarnot et al, 2011; Decroly et al, 2011). nsp10-mediated activation of nsp16 catalytic activity is conserved in all coronaviruses (Wang et al. 2015). The same binding surface of nsp10 interacts with nsp14 and nsp16, suggesting that binding of nsp14 and nsp16 to nsp10 is mutually exclusive. However, as nsp10 is produced in a higher number of copies than nsp14 and nsp16, and as nsp14 and nsp16 act coordinately in RNA capping, it is most likely that nsp14:nsp10 and nsp16:nsp10 complexes co-exist within the viral replication-transcription complex (RTC) (Bouvet et al. 2012, Bouvet et al. 2014). One structural study reported that nsp10 forms dodecamers (Su et al. 2006), which would potentially allow simultaneous binding of nsp14 and nsp16 to nsp10 homomeric complexes, but it is not certain if such homomeric complexes of nsp10 exist in vivo, and if the structure of the nsp10 dodecamer would be permissive for nsp16 binding (Chen et al. 2011). nsp10 contains two zinc fingers which are thought to be involved in RNA binding (Su et al. 2006, Joseph et al. 2006).
Equation: nsp10 + pp1ab-nsp16 (rep)(6776-7073) → nsp16:nsp10
Takes place in: cytosol
Evidence (PubMed): 25074927, 16873246, 22022266, 20699222, 20421945, 16873247, 21393853, 26041293, 22635272, 21637813

Genes (0): 
Severe acute respiratory syndrome-related coronavirus genes: 1a, rep